A drug

[Properties]
Formula: C17H13F3N2O2
Exact mass: 334.0929
Mol weight: 334.29

[Efficacy]
Minor tranquilizer

[Class]
Neuropsychiatric agent
DG01914  Anxiolytics, benzodiazepine derivatives

Name of this drug: Triflubazam (USAN/INN)
KEGG drug D06231

[Classification]
Drug groups > Neuropsychiatric agent > DG01914  Anxiolytics, benzodiazepine derivatives

[Comment]
Benzodiazepine derivative

[Cross-references]
CAS: 22365-40-8
PubChem: 47207889
LigandBox: D06231
NIKKAJI: J11.503G
